# The DUF2324 Family of Putative Integral Membrane Metaloproteases (IMMP) Family (TC 9.B.218)

Transporter Classification Database family. Class 9: Incompletely Characterized Transport Systems; subclass 9.B: Putative transport proteins. Superfamily: CAAX Superfamily. 7 transport systems.

9.B.218.1.1  Putative integral membrane metalprotease of 250 aas and 7 TMSs
Example: Membrane protein of Streptococcus pneumoniae
Protein: C1CEX9 - Membrane protein, putative - Streptococcus pneumoniae (strain JJA) - 7 TMS

9.B.218.1.2  YhfC (DUF2324) family protein of 227 aas and 7 TMSs.
Example: YhfC of Bacillus cereus
Protein: J7YEJ0 - Uncharacterized protein - Bacillus cereus BAG3X2-1 - 7 TMS

9.B.218.1.3  Uncharacterized transmembrane metaloproteinase of 235 aas and 7 TMSs.
Example: UP of Nitrolancea hollandica
Protein: I4ED78 - Uncharacterized protein - Nitrolancea hollandica Lb - 7 TMS

9.B.218.1.4  Putative protease of 263 aas and 6 TMSs.
Example: PP of Actinomyces odontolyticus
Protein: D4TYE3 - Uncharacterized protein - Actinomyces odontolyticus F0309 - 6 TMS

9.B.218.2.1  Intramembrane metalloprotease of the YhfC family
Example: YhfC protein of Ruminococcus flavefaciens
Protein: WP_031561678 - WP_031561678.1 YhfC family intramembrane metalloprotease - Ruminococcus flavefaciens - 7 TMS

9.B.218.3.1  YhfC family intramembrane metalloprotease of 262 aas and 7 TMSs.
Example: YhfC protein of Methanocella conradii
Protein: WP_014405681.1 - YhfC family intramembrane metalloprotease - Methanocella conradii - 7 TMS

9.B.218.3.2  YhfC family intramembrane metalloprotease of 400 aas and 7 TMSs.
Example: UP of Levilinea saccharolytica
Protein: WP_062417086.1 - YhfC family intramembrane metalloprotease - Levilinea saccharolytica - 7 TMS